MIR3939 (Homo sapiens): relations recorded in Comparative Toxicogenomics Database

MIR3939 is affected by sodium arsenite [PMID 34032870].